MYB (v-myb myeloblastosis viral oncogene homolog (avian))
Signalling relations curated in SPIKE. Organism: Homo sapiens.

- Member of: MYB-CREBBP (complex); MYB-EP300 (complex)
- Upstream: MIR15A inhibits (-) MYB [Zhao 2008, PMID 18818396]
- Upstream: E2F1 activates (+) MYB by transcription regulation. Generated from Curie catalysis cre963 and reaction () [Calzone 2008, PMID 18319725]
- Upstream: MIR34A inhibits (-) MYB. Luciferase activity assay [Navarro 2009, PMID 19584398]
- Upstream: EP300 activates (+) MYB by acetylation [Greig 2008, PMID 18585056]
- Upstream: CREBBP activates (+) MYB by acetylation [Greig 2008, PMID 18585056]
- Upstream: NLK inhibits (-) MYB by phosphorylation [Kanei-Ishii 2004, PMID 15082531] [Ishitani 2003, PMID 12482967]
- Upstream: MIR150 inhibits (-) MYB [Lin 2008, PMID 18667440] [Lu 2008, PMID 18539114]
- Upstream: MYB activates (+) MYB by transcription regulation [Nicolaides 1991, PMID 1944282]
- Upstream: TRAF6 inhibits (-) the regulation of MYB by MYB, acting on MYB [Pham 2008, PMID 18093978]
- Upstream: SPI1 regulates (effect not stated) MYB by transcription regulation [Bellon 1997, PMID 9292515]
- Downstream: MYB activates (+) GATA3 by transcription regulation [Maurice 2007, PMID 17641686]
- Downstream: MYB activates (+) KIT by transcription regulation [Bartley 2001, PMID 11259163]
- Downstream: MYB activates (+) MYC by transcription regulation [Kanei-Ishii 2004, PMID 15082531]
- Downstream: MYB activates (+) COL1A2 by transcription regulation [Piccinini 1999, PMID 9989795]
- Downstream: MYB activates (+) COL1A1 by transcription regulation [Piccinini 1999, PMID 9989795]
- Downstream: MYB activates (+) MYB by transcription regulation [Nicolaides 1991, PMID 1944282]
- Interacts with: UBE2I (IP) [PMID 16713569]; MAPK11 (Y2H) [PMID 17145710]; NLK (Y2H) [PMID 17145710]; CLTC (IP) [PMID 18548008]; LIN9 (IP) [PMID 18548008]; HIPK2 (Y2H) [PMID 17145710]